Serine hydroxymethyltransferase (gene SHMT2, UniProt Q5BJF5, HMDBP08988, locus 12q12-q14)

Organism: Homo sapiens
Type: enzyme
General function: Involved in catalytic activity
Specific function: Interconversion of serine and glycine
Domains: SHMT (PF00464)

Associated metabolites
Pyridoxal 5'-phosphate; L-Serine; Glycine (PMID 17139284, 17016423)

Gene Ontology
Function: catalytic activity; glycine hydroxymethyltransferase activity; methyltransferase activity; transferase activity, transferring one-carbon groups; pyridoxal phosphate binding; cofactor binding; binding; transferase activity
Process: l-serine metabolic process; metabolic process; glycine metabolic process; serine family amino acid metabolic process; cellular metabolic process; cellular amino acid metabolic process; cellular amino acid and derivative metabolic process

References
PMID 15489334